3,4,3',4'-tetrahydroxy-4-keto-beta,beta-carotene (cpd31505) in ModelSEED biochemistry

formula C40H54O5, charge 0, mass 614.864; SMILES CC1=C(/C=C/C(C)=C/C=C/C(C)=C/C=C/C=C(C)/C=C/C=C(C)/C=C/C2=C(C)C(O)(O)[C@@H](O)CC2(C)C)C(C)(C)C[C@H](O)C1=O; InChIKey FXGRLMRSIUVXCI-UWFIBFSHSA-N

Synonyms: 4',4'-dihydroxyadonixanthin

MetaCyc CPD-20427

Formed in:
- O2 + Donor-H2 + 3,3',4'-trihydroxy-4-keto-beta,beta-carotene <=> H2O + Acceptor + 3,4,3',4'-tetrahydroxy-4-keto-beta,beta-carotene (rxn45681)
Consumed in:
- 3,4,3',4'-tetrahydroxy-4-keto-beta,beta-carotene => H2O + 3,3'-dihydroxy-4,4'-diketo-beta,beta-carotene (rxn47895)